Curated chemical-gene interactions, Comparative Toxicogenomics Database (part 2 of 2)
Organism: Mus musculus

- the compound inhibits the reaction [1,7-diphenyl-5-heptene-3-one results in increased expression of MKI67 protein] (PMID 19654927)
- the compound inhibits the reaction [Estradiol results in increased expression of MKI67 protein] (PMID 19654927)
- bisphenol A inhibits the reaction [the compound results in increased expression of MUC1 mRNA] (PMID 30061528)
- the compound inhibits the reaction [Estradiol results in increased expression of MUC1 mRNA] (PMID 30061528)
- the compound promotes the reaction [4-tert-octylphenol results in increased expression of MUC1 mRNA] (PMID 30061528)
- the compound inhibits the reaction [DDT results in increased expression of MYC mRNA] (PMID 23684557)
- the compound inhibits the reaction [notoginsenoside R1 inhibits the reaction [Lipopolysaccharides results in decreased expression of NFKBIA protein]] (PMID 23170834)
- the compound inhibits the reaction [Genistein results in decreased expression of NKX3-1 mRNA] (PMID 21810550)
- the compound inhibits the reaction [Ethinyl Estradiol results in increased expression of NME1 mRNA] (PMID 16467188)
- the compound inhibits the reaction [Tetrachlorodibenzodioxin results in increased expression of NME1 mRNA] (PMID 16467188)
- the compound inhibits the reaction [4,4'-bisphenol F results in increased expression of NOS2 mRNA] (PMID 32044397)
- the compound inhibits the reaction [4,4'-bisphenol F results in increased expression of NOS2 protein] (PMID 32044397)
- the compound inhibits the reaction [bisphenol A inhibits the reaction [lipopolysaccharide, Escherichia coli O111 B4 results in increased expression of NOS2 mRNA]] (PMID 12860292)
- the compound inhibits the reaction [Estradiol inhibits the reaction [Lipopolysaccharides results in increased expression of NOS2 protein]] (PMID 15256495)
- the compound inhibits the reaction [Estradiol results in increased expression of NPPC mRNA] (PMID 9435603)
- the compound inhibits the reaction [bisphenol A results in decreased expression of NR1H4 mRNA] (PMID 30245210)
- the compound inhibits the reaction [Ethinyl Estradiol results in increased expression of PCNA mRNA] (PMID 16467188)
- the compound inhibits the reaction [Tetrachlorodibenzodioxin results in increased expression of PCNA mRNA] (PMID 16467188)
- bisphenol A promotes the reaction [the compound results in decreased expression of PGR mRNA] (PMID 30061528)
- Estradiol promotes the reaction [the compound results in decreased expression of PGR mRNA] (PMID 30061528)
- the compound affects the reaction [Chlordecone results in increased expression of PGR mRNA] (PMID 9607801)
- the compound inhibits the reaction [Estradiol results in increased expression of PGR mRNA] (PMID 37657410)
- the compound promotes the reaction [Estradiol results in decreased expression of PGR mRNA] (PMID 30061528)
- the compound inhibits the reaction [Genistein results in decreased expression of PITX1 mRNA] (PMID 21810550)
- the compound inhibits the reaction [Genistein results in increased expression of PITX1 mRNA] (PMID 22553218)
- the compound inhibits the reaction [bisphenol F results in increased expression of PKM protein] (PMID 34147605)
- the compound inhibits the reaction [Diazinon results in increased expression of PLIN1 protein] (PMID 33872936)
- the compound inhibits the reaction [phoxim results in increased expression of PLIN1 protein] (PMID 33872936)
- the compound inhibits the reaction [terbufos results in increased expression of PLIN1 protein] (PMID 33872936)
- the compound inhibits the reaction [Antimony results in increased expression of PPARG protein] (PMID 37858840)
- the compound inhibits the reaction [Diazinon results in increased expression of PPARG protein] (PMID 33872936)
- the compound inhibits the reaction [Diethylstilbestrol results in increased activity of PPARG protein] (PMID 22710028)
- the compound inhibits the reaction [Diosgenin results in decreased expression of PPARG mRNA] (PMID 26408789)
- the compound inhibits the reaction [phoxim results in increased expression of PPARG protein] (PMID 33872936)
- the compound inhibits the reaction [terbufos results in increased expression of PPARG protein] (PMID 33872936)
- the compound inhibits the reaction [tolclofos-methyl results in increased expression of PPARG protein] (PMID 33872936)
- the compound inhibits the reaction [4,4'-bisphenol F results in increased expression of PTGS2 mRNA] (PMID 32044397)
- the compound inhibits the reaction [4,4'-bisphenol F results in increased expression of PTGS2 protein] (PMID 32044397)
- the compound inhibits the reaction [Estradiol inhibits the reaction [Lipopolysaccharides results in increased expression of PTGS2 protein]] (PMID 15256495)
- the compound inhibits the reaction [sodium arsenite results in increased expression of RELA mRNA] (PMID 30684567)
- the compound inhibits the reaction [sodium arsenite results in increased expression of RELA protein] (PMID 30684567)
- the compound inhibits the reaction [octylphenol results in increased expression of RETN mRNA] (PMID 18417718)
- the compound inhibits the reaction [Diethylstilbestrol results in increased expression of RNF4 mRNA] (PMID 14749358)
- the compound inhibits the reaction [bisphenol A results in increased expression of S100G mRNA] (PMID 15509668)
- the compound inhibits the reaction [bisphenol A results in increased expression of S100G protein] (PMID 15509668)
- the compound inhibits the reaction [nonylphenol results in increased expression of S100G mRNA] (PMID 15509668)
- the compound inhibits the reaction [nonylphenol results in increased expression of S100G protein] (PMID 15509668)
- the compound inhibits the reaction [octylphenol results in increased expression of S100G mRNA] (PMID 15509668)
- the compound inhibits the reaction [octylphenol results in increased expression of S100G protein] (PMID 15509668)
- the compound inhibits the reaction [Progesterone results in increased expression of S100G mRNA] (PMID 15509668)
- the compound inhibits the reaction [Genistein results in decreased expression of SIX1 mRNA] (PMID 21810550)
- the compound inhibits the reaction [Ethinyl Estradiol results in increased expression of SLC25A5 mRNA] (PMID 16467188)
- the compound inhibits the reaction [bisphenol F results in increased expression of SLC2A1 protein] (PMID 34147605)
- the compound inhibits the reaction [Genistein results in increased expression of SLPI mRNA] (PMID 22553218)
- the compound inhibits the reaction [bisphenol A results in increased expression of SNAI1 mRNA] (PMID 27480627)
- the compound inhibits the reaction [bisphenol A results in increased expression of SNAI1 protein] (PMID 27480627)
- the compound inhibits the reaction [4,4'-bisphenol F results in increased expression of SOCS3 mRNA] (PMID 32044397)
- the compound inhibits the reaction [4,4'-bisphenol F results in increased expression of SOCS3 protein] (PMID 32044397)
- the compound inhibits the reaction [Coumestrol results in increased expression of SOD2 protein] (PMID 23526725)
- the compound inhibits the reaction [daidzein results in increased expression of SOD2 protein] (PMID 23526725)
- the compound inhibits the reaction [Estradiol results in increased expression of SOD2 protein] (PMID 21215799)
- the compound inhibits the reaction [Genistein results in increased expression of SOD2 protein] (PMID 23526725)
- the compound inhibits the reaction [kaempferol results in increased expression of SOD2 protein] (PMID 23526725)
- the compound inhibits the reaction [polydatin results in increased expression of SOD2 protein] (PMID 24361291)
- the compound inhibits the reaction [pterostilbene results in increased expression of SOD2 protein] (PMID 24361291)
- the compound inhibits the reaction [Resveratrol results in increased expression of SOD2 protein] (PMID 21215799, 23526725, 24361291)
- the compound inhibits the reaction [bisphenol A results in increased expression of SPRR2A mRNA] (PMID 20438831)
- the compound inhibits the reaction [Estradiol results in increased expression of SPRR2A mRNA] (PMID 20438831)
- the compound inhibits the reaction [bisphenol A results in increased expression of SPRR2B mRNA] (PMID 20438831)
- the compound inhibits the reaction [Estradiol results in increased expression of SPRR2B mRNA] (PMID 20438831)
- the compound inhibits the reaction [bisphenol A results in increased expression of SPRR2E mRNA] (PMID 20438831)
- the compound inhibits the reaction [Estradiol results in increased expression of SPRR2E mRNA] (PMID 20438831)
- the compound inhibits the reaction [4,4'-bisphenol F results in increased phosphorylation of STAT3 protein] (PMID 32044397)
- the compound inhibits the reaction [Estradiol results in decreased activity of TGFB1 protein] (PMID 20962747)
- the compound inhibits the reaction [bisphenol A inhibits the reaction [lipopolysaccharide, Escherichia coli O111 B4 results in increased expression of TNF mRNA]] (PMID 12860292)
- the compound inhibits the reaction [bisphenol A inhibits the reaction [lipopolysaccharide, Escherichia coli O111 B4 results in increased expression of TNF protein]] (PMID 12860292)
- the compound inhibits the reaction [bisphenol A results in increased expression of TNF mRNA] (PMID 28500084)
- the compound inhibits the reaction [bisphenol A results in increased secretion of TNF protein] (PMID 25047101)
- the compound inhibits the reaction [bisphenol F results in increased secretion of TNF protein] (PMID 34147605)
- the compound inhibits the reaction [Estradiol inhibits the reaction [Dimethoate results in increased expression of TNF mRNA]] (PMID 23943137)
- the compound inhibits the reaction [Estradiol inhibits the reaction [Halothane results in increased expression of TNF mRNA]] (PMID 21501669)
- the compound inhibits the reaction [Estradiol results in decreased activity of TNF protein] (PMID 20962747)
- the compound inhibits the reaction [Estrogens inhibits the reaction [Lipopolysaccharides results in increased expression of TNF mRNA]] (PMID 17850464)
- the compound inhibits the reaction [Estrogens inhibits the reaction [Lipopolysaccharides results in increased expression of TNF protein]] (PMID 17850464)
- [the compound results in decreased susceptibility to CpG ODN 1826] which results in decreased expression of TNF protein (PMID 28811679)
- the compound inhibits the reaction [dioscin results in increased expression of TNFRSF11B mRNA] (PMID 24742230)
- the compound inhibits the reaction [naringenin-6-C-glucoside results in increased expression of TNFRSF11B mRNA] (PMID 21864313)
- the compound inhibits the reaction [dioscin results in increased expression of TNFSF11 mRNA] (PMID 24742230)
- the compound inhibits the reaction [naringenin-6-C-glucoside results in decreased expression of TNFSF11 mRNA] (PMID 21864313)
- the compound promotes the reaction [bisphenol A results in increased expression of TRPV5 mRNA] (PMID 30061528)
- the compound promotes the reaction [Estradiol results in increased expression of TRPV5 protein] (PMID 30061528)
- [the compound co-treated with bisphenol A] results in increased expression of TRPV6 mRNA (PMID 30061528)
- the compound promotes the reaction [4-tert-octylphenol results in increased expression of TRPV6 mRNA] (PMID 30061528)
- the compound inhibits the reaction [Diethylstilbestrol results in increased expression of WNT4 mRNA] (PMID 22445810)

Effects on cell and tissue processes:
- the compound inhibits the reaction [notoginsenoside R1 inhibits the reaction [Lipopolysaccharides results in decreased activation of protein kinase B activity]], in Myocardium (PMID 23170834)
- the compound inhibits the reaction [dioscin results in increased alkaline phosphatase activity], in Osteoblasts, Cell Line (PMID 24742230)
- the compound inhibits the reaction [bisphenol A results in increased apoptotic process], in Pancreas, Cell Line, Tumor (PMID 36613676)
- [the compound co-treated with bisphenol A] results in increased cAMP biosynthetic process, in Leydig Cells, Cell Line (PMID 31126612)
- [the compound co-treated with Estradiol] results in increased cAMP biosynthetic process, in Leydig Cells, Cell Line (PMID 31126612)
- [FN1 protein co-treated with the compound] results in increased cell adhesion, in Breast, Cell Line, Tumor (PMID 25096985)
- the compound inhibits the reaction [polydatin inhibits the reaction [Hydrogen Peroxide results in increased cell death]], in Myoblasts, Cell Line (PMID 24361291)
- the compound inhibits the reaction [pterostilbene inhibits the reaction [Hydrogen Peroxide results in increased cell death]], in Myoblasts, Cell Line (PMID 24361291)
- the compound inhibits the reaction [Resveratrol inhibits the reaction [Hydrogen Peroxide results in increased cell death]], in Myoblasts, Cell Line (PMID 24361291)
- the compound inhibits the reaction [Coumestrol inhibits the reaction [Hydrogen Peroxide affects cell death in response to hydrogen peroxide]], in Myoblasts, Cell Line (PMID 23526725)
- the compound inhibits the reaction [daidzein inhibits the reaction [Hydrogen Peroxide affects cell death in response to hydrogen peroxide]], in Myoblasts, Cell Line (PMID 23526725)
- the compound inhibits the reaction [Genistein inhibits the reaction [Hydrogen Peroxide affects cell death in response to hydrogen peroxide]], in Myoblasts, Cell Line (PMID 23526725)
- the compound inhibits the reaction [kaempferol inhibits the reaction [Hydrogen Peroxide affects cell death in response to hydrogen peroxide]], in Myoblasts, Cell Line (PMID 23526725)
- the compound inhibits the reaction [Resveratrol inhibits the reaction [Hydrogen Peroxide affects cell death in response to hydrogen peroxide]], in Myoblasts, Cell Line (PMID 23526725)
- 2-(2-amino-3-methoxyphenyl)-4H-1-benzopyran-4-one inhibits the reaction [[bisphenol A co-treated with the compound] results in decreased cell population proliferation], in Spermatocytes, Cell Line (PMID 28446726)
- [bisphenol A co-treated with the compound] results in decreased cell population proliferation, in Spermatocytes, Cell Line (PMID 28446726)
- the compound inhibits the reaction [bisphenol A results in increased cell population proliferation], in Sertoli Cells, Cell Line (PMID 24495410)
- the compound inhibits the reaction [bisphenol A results in increased cell population proliferation], in Liver, Kupffer Cells (PMID 28500084)
- the compound inhibits the reaction [Estrogens results in decreased cell population proliferation], in Colon, Cells, Cultured (PMID 26593444)
- the compound inhibits the reaction [polydatin results in decreased cell population proliferation], in Myoblasts, Cell Line (PMID 24361291)
- the compound inhibits the reaction [pterostilbene results in decreased cell population proliferation], in Myoblasts, Cell Line (PMID 24361291)
- the compound inhibits the reaction [Resveratrol results in decreased cell population proliferation], in Myoblasts, Cell Line (PMID 24361291)
- the compound inhibits the reaction [trigonelline results in decreased cell population proliferation], in Colon, Cells, Cultured (PMID 26593444)
- GPER1 protein affects the reaction [[bisphenol A co-treated with the compound] results in decreased cell population proliferation], in Spermatocytes, Cell Line (PMID 28446726)
- RTKI cpd inhibits the reaction [[bisphenol A co-treated with the compound] results in decreased cell population proliferation], in Spermatocytes, Cell Line (PMID 28446726)
- [FN1 protein co-treated with the compound] results in increased cell projection organization, in Breast, Cell Line, Tumor (PMID 25096985)
- the compound inhibits the reaction [bisphenol A results in decreased cellular respiration], in Mammary Glands, Animal, Epithelial Cells, Organoids (PMID 37657410)
- the compound inhibits the reaction [Glyphosate results in decreased cellular respiration], in Mammary Glands, Animal, Epithelial Cells, Organoids (PMID 37657410)
- 2-(2-amino-3-methoxyphenyl)-4H-1-benzopyran-4-one inhibits the reaction [[bisphenol A co-treated with the compound] results in increased cellular response to DNA damage stimulus], in Spermatocytes, Cell Line (PMID 28446726)
- [bisphenol A co-treated with the compound] results in increased cellular response to DNA damage stimulus, in Spermatocytes, Cell Line (PMID 28446726)
- GPER1 protein affects the reaction [[bisphenol A co-treated with the compound] results in increased cellular response to DNA damage stimulus], in Spermatocytes, Cell Line (PMID 28446726)
- RTKI cpd inhibits the reaction [[bisphenol A co-treated with the compound] results in increased cellular response to DNA damage stimulus], in Spermatocytes, Cell Line (PMID 28446726)
- [bisphenol A co-treated with the compound] results in increased cholesterol biosynthetic process, in Leydig Cells, Cell Line (PMID 31126612)
- [Estradiol co-treated with the compound] results in increased cholesterol biosynthetic process, in Leydig Cells, Cell Line (PMID 31126612)
- the compound results in increased cholesterol biosynthetic process, in Leydig Cells, Cell Line (PMID 31126612)
- the compound results in decreased embryo implantation, in Uterus (PMID 30061528)
- the compound results in increased focal adhesion assembly, in Breast, Cell Line, Tumor (PMID 25096985)
- the compound inhibits the reaction [bisphenol F results in increased glucose import], in RAW 264.7 Cells (PMID 34147605)
- the compound inhibits the reaction [Estradiol results in increased histamine secretion], in Bone Marrow, Mast Cells (PMID 23782309)
- [Flutamide co-treated with the compound] inhibits the reaction [bisphenol A results in increased homotypic cell-cell adhesion], in Fetus, Neurons, Spheroids, Cellular (PMID 34049886)
- [the compound co-treated with Flutamide] inhibits the reaction [bisphenol A results in increased homotypic cell-cell adhesion], in Fetus, Hypothalamus, Neurons (PMID 34049886)
- the compound inhibits the reaction [bisphenol A results in increased homotypic cell-cell adhesion], in Fetus, Neurons, Spheroids, Cellular (PMID 34049886)
- the compound inhibits the reaction [[bisphenol F affects lactate metabolic process] which results in increased abundance of Lactic Acid], in RAW 264.7 Cells, Extracellular Fluid (PMID 34147605)
- the compound promotes the reaction [Estrogens results in decreased lipid biosynthetic process], in 3T3-L1 Cells (PMID 25819109)
- the compound inhibits the reaction [Diazinon results in increased lipid droplet formation], in 3T3-L1 Cells, Adipocytes (PMID 33872936)
- the compound inhibits the reaction [phoxim results in increased lipid droplet formation], in 3T3-L1 Cells, Adipocytes (PMID 33872936)
- the compound inhibits the reaction [terbufos results in increased lipid droplet formation], in 3T3-L1 Cells, Adipocytes (PMID 33872936)
- the compound inhibits the reaction [tolclofos-methyl results in increased lipid droplet formation], in 3T3-L1 Cells, Adipocytes (PMID 33872936)
- the compound inhibits the reaction [bisphenol A results in increased macrophage activation], in Liver, Kupffer Cells (PMID 28500084)
- the compound inhibits the reaction [4,4'-bisphenol F results in increased macrophage activation involved in immune response], in RAW 264.7 Cells (PMID 32044397)
- the compound inhibits the reaction [[4,4'-bisphenol F results in increased macrophage activation involved in immune response] which results in increased expression of ITGAX protein], in RAW 264.7 Cells (PMID 32044397)
- the compound results in increased macrophage activation involved in immune response, in RAW 264.7 Cells (PMID 32044397)
- [the compound results in increased macrophage activation involved in immune response] which results in increased expression of ITGAX protein, in RAW 264.7 Cells (PMID 32044397)
- the compound inhibits the reaction [chrysoeriol inhibits the reaction [Hydrogen Peroxide results in increased negative regulation of alkaline phosphatase activity]], in Osteoblasts, Cell Line (PMID 20981859)
- the compound inhibits the reaction [chrysoeriol inhibits the reaction [Hydrogen Peroxide results in increased negative regulation of biomineral tissue development]], in Osteoblasts, Cell Line (PMID 20981859)
- the compound inhibits the reaction [chrysoeriol inhibits the reaction [Hydrogen Peroxide results in increased negative regulation of cell population proliferation]], in Osteoblasts, Cell Line (PMID 20981859)
- the compound inhibits the reaction [Coumestrol affects negative regulation of cell population proliferation], in Myoblasts, Cell Line (PMID 23526725)
- the compound inhibits the reaction [daidzein affects negative regulation of cell population proliferation], in Myoblasts, Cell Line (PMID 23526725)
- the compound inhibits the reaction [Genistein affects negative regulation of cell population proliferation], in Myoblasts, Cell Line (PMID 23526725)
- the compound inhibits the reaction [kaempferol affects negative regulation of cell population proliferation], in Myoblasts, Cell Line (PMID 23526725)
- the compound inhibits the reaction [Resveratrol affects negative regulation of cell population proliferation], in Myoblasts, Cell Line (PMID 23526725)
- the compound inhibits the reaction [chrysoeriol inhibits the reaction [Hydrogen Peroxide results in increased negative regulation of collagen biosynthetic process]], in Osteoblasts, Cell Line (PMID 20981859)
- the compound inhibits the reaction [bisphenol A results in increased negative regulation of estradiol secretion], in Testis, Leydig Cells, Cell Line, Transformed (PMID 37084542)
- the compound inhibits the reaction [chrysoeriol inhibits the reaction [Hydrogen Peroxide results in increased negative regulation of osteoblast differentiation]], in Osteoblasts, Cell Line (PMID 20981859)
- the compound inhibits the reaction [Resveratrol inhibits the reaction [Hydrogen Peroxide results in increased positive regulation of cell death]], in Myoblasts, Cell Line (PMID 21215799)
- the compound inhibits the reaction [Resveratrol inhibits the reaction [Paraquat results in increased positive regulation of cell death]], in Myoblasts, Cell Line (PMID 21215799)
- [the compound co-treated with 4-(6-bromo-1,3-benzodioxol-5-yl)-3a,4,5,9b-3H-cyclopenta(c)quinoline co-treated with 4,4'-bisphenol F] results in increased positive regulation of cell population proliferation, in Spermatocytes, Cell Line (PMID 30196065)
- [the compound co-treated with 4-(6-bromo-1,3-benzodioxol-5-yl)-3a,4,5,9b-3H-cyclopenta(c)quinoline co-treated with bisphenol S] results in increased positive regulation of cell population proliferation, in Spermatocytes, Cell Line (PMID 30196065)
- the compound results in increased positive regulation of cell population proliferation, in Bone Marrow, Dendritic Cells, Cells, Cultured (PMID 28811679)
- the compound inhibits the reaction [CSF2 protein results in increased positive regulation of dendritic cell differentiation], in Bone Marrow, Dendritic Cells, Cells, Cultured (PMID 28811679)
- the compound inhibits the reaction [Diethylhexyl Phthalate inhibits the reaction [[CSF2 protein co-treated with IL4 protein] results in increased positive regulation of dendritic cell differentiation]], in Leukocytes, Mononuclear (PMID 21538406)
- the compound inhibits the reaction [bisphenol A glucuronide results in increased positive regulation of fat cell differentiation], in 3T3-L1 Cells (PMID 26018136)
- the compound inhibits the reaction [Diosgenin inhibits the reaction [[Dexamethasone co-treated with 1-Methyl-3-isobutylxanthine co-treated with INS protein] results in increased positive regulation of fat cell differentiation]], in 3T3-L1 Cells (PMID 26408789)
- the compound inhibits the reaction [Estradiol results in increased positive regulation of glutathione peroxidase activity], in Myoblasts, Cell Line (PMID 21215799)
- the compound inhibits the reaction [Resveratrol results in increased positive regulation of glutathione peroxidase activity], in Myoblasts, Cell Line (PMID 21215799)
- the compound inhibits the reaction [tributyltin results in increased positive regulation of insulin secretion involved in cellular response to glucose stimulus], in Islets of Langerhans (PMID 28180948)
- the compound inhibits the reaction [CpG ODN 1826 results in increased positive regulation of interleukin-12 production], in Bone Marrow, Dendritic Cells, Cells, Cultured (PMID 28811679)
- the compound inhibits the reaction [Estradiol results in increased positive regulation of organ growth], in Uterus (PMID 30077407)
- [the compound co-treated with Estradiol] results in increased progesterone secretion, in Leydig Cells, Cell Line (PMID 31126612)
- [4-(6-bromo-1,3-benzodioxol-5-yl)-3a,4,5,9b-3H-cyclopenta(c)quinoline co-treated with the compound] affects the reaction [bisphenol A affects regulation of neuronal signal transduction], in Embryo, Mammalian, Nose, Neurons, Cells, Cultured (PMID 26934298)
- [the compound co-treated with 4-(6-bromo-1,3-benzodioxol-5-yl)-3a,4,5,9b-3H-cyclopenta(c)quinoline] inhibits the reaction [Estradiol affects regulation of neuronal signal transduction], in Embryo, Mammalian, Nose, Neurons, Cells, Cultured (PMID 26934298)
- the compound inhibits the reaction [Diethylstilbestrol results in decreased stem cell differentiation], in Embryo, Mammalian, Stem Cells (PMID 31119342)
- the compound results in increased stress fiber assembly, in Breast, Cell Line, Tumor (PMID 25096985)
- the compound results in decreased uterus development, in Uterus (PMID 28248286)
- the compound inhibits the reaction [bisphenol S promotes the reaction [Acetylcholine results in increased vasodilation]], in Aorta (PMID 36310694)

Compound: Fulvestrant (MeSH D000077267)
